A lipid-related gene of Rattus norvegicus (LIPID MAPS Proteome Database).

Name of this entry: Lpcat4, lysophosphatidylcholine acyltransferase 4 (Rattus norvegicus).